Causal activity model. Organism: Danio rerio.

1. nucleoside triphosphate diphosphatase activity, enabled by nudt1 [PMID 32144205]
   input: N(6)-methyl-dATP(4-) [PMID 32144205]

Gene products: nudt1

Model: ZDB-PUB-200308-5